A compound

[Properties]
* Formula: C17H26N2O15P2
* Exact mass: 560.0808
* Mol weight: 560.34

[Reactions]
* this compound + NADH + H+ <=> dTDP-5-dimethyl-L-lyxose + NAD+ (R10459, EC 1.1.1.-)
* S-Adenosyl-L-methionine + dTDP-4-oxo-6-deoxy-D-allose <=> S-Adenosyl-L-homocysteine + this compound (R11020, EC 2.1.1.-)
* this compound <=> dTDP-4-amino-4,6-dideoxy-5-C-methyl-D-allose (R11464)

[Pathways]
* Polyketide sugar unit biosynthesis (map00523)
* Metabolic pathways (map01100)
* Biosynthesis of secondary metabolites (map01110)
* Biosynthesis of nucleotide sugars (map01250)

[Modules]
* dTDP-beta-L-noviose biosynthesis (M00795)

Name of this compound: dTDP-4-oxo-5-C-methyl-L-rhamnose
KEGG compound C11460
Also called: dTDP-4-oxo-6-deoxy-5-C-methyl-L-mannose; dTDP-4-keto-5-C-methyl-L-rhamnose

[Cross-references]
* PubChem: 13631
* ChEBI: 10516
* J-GLOBAL: J2.774.601B
